MetaCyc pathway: dalcochinin biosynthesis

3 reactions in ModelSEED biochemistry, ordered through shared intermediates.

1. rxn25409 | RXN-9165.c | unknown isoflavone <=> dalcochinin glucoside
2. rxn25406 | RXN-9162.c | H2O + dalcochinin glucoside <=> 12-dihydroamorphigenin + D-Glucose | EC 3.2.1.-
3. rxn44153 | unnamed reaction | H2O + dalcochinin glucoside <=> D-Glucose + 12-dihydroamorphigenin

Classes: Isoflavonoid Biosynthesis; Flavonoid Biosynthesis; Phenylpropanoid Derivative Biosynthesis; Secondary Metabolite Biosynthesis